CR 3294
Homo sapiens, Comparative Toxicogenomics Database, MeSH C534043

CR 3294 results in decreased expression of mRNA:
- NOS2, PTGS2 (PMID 18927491)

CR 3294 affects the localization of protein:
- HIF1A (PMID 18927491)

CR 3294 results in decreased expression of protein:
- HIF1A (PMID 18927491)

Interactions in context:
- 3-methyladenine inhibits the reaction [CR 3294 results in decreased expression of HIF1A protein] (PMID 18927491)
- Wortmannin inhibits the reaction [CR 3294 results in decreased expression of HIF1A protein] (PMID 18927491)
